Tspan18 (MGI:MGI:1917186)
Organism: Mus musculus
Type: Gene Ontology causal activity model

Annotated activities:
- Tspan18 acts causally upstream of or within obsolete calcium-mediated signaling using extracellular calcium source (occurs in cellular_component) [sequence orthology: PMID 30573509]
- Tspan18 acts causally upstream of or within regulation of store-operated calcium entry (input Orai1) [sequence orthology: PMID 30573509]
- Tspan18 acts causally upstream of or within protein localization to cell periphery (input Orai1) [sequence orthology: PMID 30573509]
- Tspan18 acts causally upstream of or within hemostasis [mutant phenotype: PMID 30573509]
- Tspan18 acts causally upstream of or within calcium-ion regulated exocytosis (occurs in Weibel-Palade body; occurs in endothelial cell; input Vwf) [mutant phenotype: PMID 30573509]
- Tspan18 acts causally upstream of or within inflammatory response [mutant phenotype: PMID 30573509]
- Tspan18 has transmembrane transporter binding; input Orai1 [sequence orthology: PMID 30573509]
Other statements:
- Tspan18 (located in cell periphery) [sequence orthology: PMID 30573509]